The Putative Arginine Transporter (ArgW) Family (TC 9.A.5)
==========================================================

Transporter Classification Database family. Class 9: Incompletely Characterized Transport Systems; subclass 9.A: Recognized transporters of unknown biochemical mechanism. Superfamily: Leucine-rich Repeat-containing Domain (LRRD) Superfamily.

The putative arginine transporter (ArgW) of Shewanella oneidensis contains 452aas with 10 putative TMSs in a 4+2+4 arrangement and N- and C- termini predicted inside. The Geobacillus homologue, HisW, contains 441aas with 10 or 11 putative TMSs; both N- and C- termini are inside. It is called the COG3314 family or GATE Superfamily (Rodionov et al., 2009).

The reaction believed to be catalyzed by ArgW is:

arginine (out) → arginine (in)